ncoa2 (ZFIN:ZDB-GENE-010406-3)
Organism: Danio rerio
Type: Gene Ontology causal activity model

Annotated activities:
- ncoa2 acts causally upstream of or within primitive hemopoiesis [mutant phenotype: PMID 18295965]
- ncoa2 acts causally upstream of or within chordate embryonic development [mutant phenotype: PMID 18295965]